Reaction: acetyl-CoA (MNXM1104266) + glyoxylate (MNXM69) + H2O (WATER) = (S)-malate (MNXM1107192) + H(+) (MNXM1) + CoA (MNXM727276)
Mass and charge balanced.
Compounds:
- acetyl-CoA (MNXM1104266; chebi:57288), C23H34N7O17P3S, charge -4, SMILES CC(=O)SCCNC(=O)CCNC(=O)[C@H](O)C(C)(C)COP(=O)([O-])OP(=O)([O-])OC[C@H]1O[C@@H](N2C=NC3=C2N=CN=C3N)[C@H](O)[C@@H]1OP(=O)([O-])[O-]
- glyoxylate (MNXM69; chebi:36655), C2HO3, charge -1, SMILES O=CC(=O)[O-]
- H2O (WATER; mnx:WATER), H2O, charge 0, SMILES [H]O[H]
- (S)-malate (MNXM1107192; chebi:15589), C4H4O5, charge -2, SMILES O=C([O-])C[C@H](O)C(=O)[O-]
- H(+) (MNXM1; mnx:PROTON), H, charge 1, SMILES [H+]
- CoA (MNXM727276; chebi:57287), C21H32N7O16P3S, charge -4, SMILES CC(C)(COP(=O)([O-])OP(=O)([O-])OC[C@H]1O[C@@H](N2C=NC3=C2N=CN=C3N)[C@H](O)[C@@H]1OP(=O)([O-])[O-])[C@@H](O)C(=O)NCCC(=O)NCCS

The same reaction in each source database:
- BiGG: Coenzyme A + H+ + L-Malate = Acetyl-CoA + Glyoxylate + H2O H2O
- BiGG: Coenzyme A + H+ + L-Malate = Acetyl-CoA + H2O H2O + Glyoxylate
- KEGG: (S)-Malate + CoA <=> Acetyl-CoA + H2O + Glyoxylate
- MetaCyc: acetyl-CoA + H2O + glyoxylate => H+ + (S)-malate + coenzyme A
- Rhea: glyoxylate + acetyl-CoA + H2O = (S)-malate + CoA + H(+)
- SABIO-RK: Coenzyme A + L-Malate = H2O + Acetyl-CoA + Glyoxylate
- ModelSEED: CoA + H+ + L-Malate = H2O + Acetyl-CoA + Glyoxalate
- ModelSEED: H2O + Acetyl-CoA + Glyoxalate = CoA + H+ + L-Malate
- VMH: h + Coenzyme A + L-malate => Water + glyoxylate + Acetyl-CoA
- VMH: Acetyl-CoA + glyoxylate + Water => Coenzyme A + h + L-malate

Names: Malate synthase; Malate synthase, chloroplast; Malate synthase, mitochondrial; acetyl-CoA:glyoxylate C-acetyltransferase (thioester-hydrolysing, carboxymethyl-forming); L-malate glyoxylate-lyase (CoA-acetylating); L-Malate glyoxylate-lyase (CoA-acetylating); Malate Synthase; R00472; glyoxylate transacetase; glyoxylate transacetylase; glyoxylic transacetase; malate condensing enzyme; malate synthase; malate synthetase; malatesynthase; malic synthetase; malic-condensing enzyme; MALSYN-RXN.x; JM_Cre_143; R_MALSgr; R_MALShr
EC numbers: 2.3.3.9 (malate synthase); 4.1.3.2 (Transferred entry: 2.3.3.9)
Source identifiers: BiGG MALS, BiGG MALSh, BiGG MALSm, BiGG MALSp, KEGG R00472, MetaCyc MALSYN-RXN, Rhea 18181, SABIO-RK 152, ModelSEED rxn00330, ModelSEED rxn20162, ModelSEED rxn33881, ModelSEED rxn34243, ModelSEED rxn34244, VMH GLXS, VMH MALS
MetaNetX MNXR188337
